Formation of biomass in an organism that the file does not name
Subsystem of OptFlux repository model iAL1006, a genome-scale metabolic model of an organism that the file does not name. It holds 14 reactions.

1. acyl-[acyl-carrier protein] formation (mmol/mmol free fatty acids) (r1454)
   0.23139 palmitoyl-[acp]_C16H31OSR + 0.45802 octadecadienoyl-[acp]_C18H31OSR + 0.1393 icosanoyl-[acp]_C20H39OSR + 0.02863 hexadecenoyl-[acp]_C16H29OSR + 0.08588 stearoyl-[acp]_C18H35OSR + 0.01193 pentadecanoyl-[acp]_C15H29OSR + 0.04485 octadecenoyl-[acp]_C18H33OSR → acyl-[acp]_COSR2  (cytosol)

2. artificial protein synthesis (included for connectivity) (r1453)
   L-tyrosyl-tRNA(Tyr) [cytosol] + L-leucyl-tRNA(Leu) [cytosol] + N-formylmethionyl-tRNA(fMet) [mitochondria] + L-tryptophanyl-tRNA(Trp) [mitochondria] + L-cysteinyl-tRNA(Cys) [cytosol] + L-alanyl-tRNA(Ala) [cytosol] + L-valyl-tRNA(Val) [cytosol] + L-seryl-tRNA(Ser) [cytosol] + L-threonyl-tRNA(Thr) [mitochondria] + L-histidyl-tRNA(His) [cytosol] + L-prolyl-tRNA(Pro) [cytosol] + L-aspartyl-tRNA(Asp) [mitochondria] + L-glutaminyl-tRNA(Gln) [mitochondria] + L-glutaminyl-tRNA(Gln) [cytosol] + L-threonyl-tRNA(Thr) [cytosol] + L-methionyl-tRNA(Met) [cytosol] + L-tryptophanyl-tRNA(Trp) [cytosol] + L-isoleucyl-tRNA(Ile) [cytosol] + glycyl-tRNA(Gly) [cytosol] + L-glutamyl-tRNA(Glu) [cytosol] + L-arginyl-tRNA(Arg) [cytosol] + L-phenylalanyl-tRNA(Phe) [cytosol] + L-asparaginyl-tRNA(Asn) [cytosol] + L-tyrosyl-tRNA(Tyr) [mitochondria] + L-methionyl-tRNA(Met) [mitochondria] + L-aspartyl-tRNA(Asp) [cytosol] + L-glutamyl-tRNA(Glu) [mitochondria] + L-asparaginyl-tRNA(Asn) [mitochondria] + L-isoleucyl-tRNA(Ile) [mitochondria] + L-lysyl-tRNA(Lys) [cytosol] → 10 transfer RNA [mitochondria] + 20 transfer RNA [cytosol] + artificial protein [cytosol]

3. amino acid pool (mmol/g) (r1459)
   0.04822 L-2-aminoadipate_C6H11NO4 + 0.17682 L-lysine_C6H14N2O2 + 0.04019 L-phenylalanine_C9H11NO2 + 0.04019 L-methionine_C5H11NO2S + 1.0449 L-alanine_C3H7NO2 + 0.1286 L-leucine_C6H13NO2 + 0.37775 L-serine_C3H7NO3 + 0.1286 L-valine_C5H11NO2 + 0.25719 glycine_C2H5NO2 + 0.22504 L-histidine_C6H9N3O2 + 0.04019 L-cysteine_C3H7NO2S + 0.24916 L-threonine_C4H9NO3 + 0.46616 L-aspartate_C4H7NO4 + 0.10448 L-isoleucine_C6H13NO2 + 2.0415 L-glutamate_C5H9NO4 + 0.27327 L-asparagine_C4H8N2O3 + 0.01607 L-tryptophan_C11H12N2O2 + 0.20897 L-arginine_C6H14N4O2 + 0.04822 L-tyrosine_C9H11NO3 + 0.41392 L-proline_C5H9NO2 + 1.3342 L-glutamine_C5H10N2O3 → amino acid pool  (cytosol)

4. biomass formation (r1463)
   104 H2O_H2O [cytosol] + 0.0001 cofactors [cytosol] + 0.005 glycerides and free fatty acids [cytosol] + 0.04 amino acid pool [cytosol] + 0.01 deoxyribonucleic acids [cytosol] + 1e-05 other lipids [cytosol] + 0.08 ribonucleic acids [cytosol] + 0.035 phospholipids [extracellular] + 104 ATP_C10H16N5O13P3 [cytosol] + 0.01 sterol esters [cytosol] + 0.45 protein [cytosol] + 0.25 cellwall [cytosol] → 104 phosphate_H3O4P [cytosol] + biomass [cytosol] + 104 ADP_C10H15N5O10P2 [cytosol]

5. protein formation (mmol/g) (r1456)
   0.62095 L-lysine_C6H14N2O2 + 0.27552 L-phenylalanine_C9H11NO2 + 0.44413 L-methionine_C5H11NO2S + 0.58394 L-alanine_C3H7NO2 + 0.69498 L-leucine_C6H13NO2 + 0.42356 L-serine_C3H7NO3 + 0.57572 L-valine_C5H11NO2 + 0.62095 glycine_C2H5NO2 + 0.20561 L-histidine_C6H9N3O2 + 0.14804 L-cysteine_C3H7NO2S + 0.44001 L-threonine_C4H9NO3 + 0.42254 L-aspartate_C4H7NO4 + 0.34543 L-isoleucine_C6H13NO2 + 0.72479 L-glutamate_C5H9NO4 + 0.14085 L-asparagine_C4H8N2O3 + 0.05757 L-tryptophan_C11H12N2O2 + 34.99 ATP_C10H16N5O13P3 + 0.55516 L-arginine_C6H14N4O2 + 0.19328 L-tyrosine_C9H11NO3 + 0.42356 L-proline_C5H9NO2 + 0.2416 L-glutamine_C5H10N2O3 → 34.99 phosphate_H3O4P + 34.99 ADP_C10H15N5O10P2 + protein  (cytosol)

6. cell wall and storage formation (mmol/g) (r1455)
   0.8261 UDP-D-galactose_C15H24N2O17P2 + 0.3304 GDP-mannose_C16H25N5O16P2 + 2.8088 UDP-glucose_C15H24N2O17P2 + 1.5421 UDP-N-acetyl-D-glucosamine_C17H27N3O17P2 + 0.1652 alpha,alpha-trehalose_C12H22O11 → 0.3304 GDP_C10H15N5O11P2 + 5.177 UDP_C9H14N2O12P2 + cellwall  (cytosol)

7. DNA formation (mmol/g) (r1458)
   11.22 H2O_H2O + 0.86 dGMP_C10H14N5O7P + 0.79 dAMP_C10H14N5O6P + 11.22 ATP_C10H16N5O13P3 + 0.79 dTMP_C10H15N2O8P + 0.86 dCMP_C9H14N3O7P → 11.22 phosphate_H3O4P + deoxyribonucleic acids + 11.22 ADP_C10H15N5O10P2  (cytosol)

8. RNA formation (mmol/g) (r1457)
   7.44 H2O_H2O + 0.79 AMP_C10H14N5O7P + 0.89 GMP_C10H14N5O8P + 0.81 UMP_C9H13N2O9P + 0.61 CMP_C9H14N3O8P + 7.44 ATP_C10H16N5O13P3 → 7.44 phosphate_H3O4P + ribonucleic acids + 7.44 ADP_C10H15N5O10P2  (cytosol)

9. cofactor pool (r1465)
   heme a_C49H56FeN4O6 [mitochondria] + NADH_C21H29N7O14P2 [cytosol] + biotin_C10H16N2O3S [cytosol] + ubiquinone [cytosol] + siroheme [cytosol] + FAD_C27H33N9O15P2 [mitochondria] + folates [mitochondria] + coenzyme A_C21H36N7O16P3S [cytosol] + thiamin diphosphate_C12H18N4O7P2S [cytosol] + tetrahydrofolyl-(Glu)n_C24H30N8O9 [cytosol] + NADPH_C21H30N7O17P3 [cytosol] → cofactors [cytosol]

10. other lipids formation (r1464)
   cerebrin 2_C37H74NO3 + cerebrin 1_C37H74NO4 + glucocerebroside 1_C48H97NO15 + digalactosyl-diacylglycerol_C17H26O15R2 + glucocerebroside 2_C48H95NO15 + galactosylceramides_C42H84NO9 + hexadecadienoate_C16H27O2 + octadecatrienoate_C18H29O2 → other lipids  (cytosol)

11. sterolesters formation (mmol/g) (r1462)
   1.694 ergosterol_C28H44O + 0.4992 ergosterol ester_C29H43O2R → sterol esters  (cytosol)

12. glycerides formation (mmol/g) (r1461)
   0.63411 monoglycerides_C4H7O4R + 0.37947 free fatty acids + 0.71743 triglycerides_C6H5O6R3 + 0.07179 diglycerides_C5H6O5R2 → glycerides and free fatty acids  (cytosol)

13. phospholipid formation (mmol/g) (r1460)
   0.00012 trigalactosyldimannosylinositol-P-ceramide_C68H125NO33PR2 + 0.00887 phosphatidylserine_C8H12NO10PR2 + 0.3783 phosphatidylcholines_C10H19NO8PR2 + 0.04314 cardiolipin_C13H18O17P2R4 + 0.85994 phosphatidylethanolamines_C7H12NO8PR2 → phospholipids  (cytosol)

14. ATP maintenance (r1466)
   4.14 H2O_H2O + 4.14 ATP_C10H16N5O13P3 → 4.14 phosphate_H3O4P + 4.14 ADP_C10H15N5O10P2  (cytosol)